Downstream U/GU-rich element
Signalling relations curated in SPIKE. Organism: Homo sapiens.
U/GU-rich element downstream poly-A cleavage site

Upstream: CstF activates (+) Downstream U/GU-rich element by physical interaction [Neilson 2010, PMID 20211174]